IMP biosynthesis via de novo pathway in Escherichia fergusonii (strain ATCC 35469 / DSM 13698 / CCUG 18766 / IAM 14443 / JCM 21226 / LMG 7866 / NBRC 102419 / NCTC 12128 / CDC 0568-73)

Class: Purine metabolism

Sub-pathway: 5-amino-1-(5-phospho-D-ribosyl)imidazole from N(2)-formyl-N(1)-(5-phospho-D-ribosyl)glycinamide
Step 2 of 2: Phosphoribosylformylglycinamidine cyclo-ligase, gene purM (EFER_0677), UniProt B7LKE3, EC 6.3.3.1
  2-formamido-N(1)-(5-O-phospho-beta-D-ribosyl)acetamidine + ATP = 5-amino-1-(5-phospho-beta-D-ribosyl)imidazole + ADP + phosphate + H(+) [RHEA:23032]
  Location: Cytoplasm
  Evidence for the pathway: by sequence model

Sub-pathway: 5-amino-1-(5-phospho-D-ribosyl)imidazole-4-carboxamide from 5-amino-1-(5-phospho-D-ribosyl)imidazole-4-carboxylate
Step 1 of 2: Phosphoribosylaminoimidazole-succinocarboxamide synthase, gene purC (EFER_0700), UniProt B7LKG5, EC 6.3.2.6
  5-amino-1-(5-phospho-D-ribosyl)imidazole-4-carboxylate + L-aspartate + ATP = (2S)-2-[5-amino-1-(5-phospho-beta-D-ribosyl)imidazole-4-carboxamido]succinate + ADP + phosphate + 2 H(+) [RHEA:22628]
  Evidence for the pathway: by sequence model

Sub-pathway: 5-formamido-1-(5-phospho-D-ribosyl)imidazole-4-carboxamide from 5-amino-1-(5-phospho-D-ribosyl)imidazole-4-carboxamide (10-formyl THF route)
Step 1 of 1: Bifunctional purine biosynthesis protein PurH, gene purH (EFER_3748), UniProt B7LUJ6, EC 2.1.2.3, 3.5.4.10
  (6R)-10-formyltetrahydrofolate + 5-amino-1-(5-phospho-beta-D-ribosyl)imidazole-4-carboxamide = 5-formamido-1-(5-phospho-D-ribosyl)imidazole-4-carboxamide + (6S)-5,6,7,8-tetrahydrofolate [RHEA:22192]
  IMP + H2O = 5-formamido-1-(5-phospho-D-ribosyl)imidazole-4-carboxamide [RHEA:18445]
  Evidence for the pathway: by sequence model

Sub-pathway: IMP from 5-formamido-1-(5-phospho-D-ribosyl)imidazole-4-carboxamide
Step 1 of 1: Bifunctional purine biosynthesis protein PurH, gene purH (EFER_3748), UniProt B7LUJ6, EC 2.1.2.3, 3.5.4.10
  (6R)-10-formyltetrahydrofolate + 5-amino-1-(5-phospho-beta-D-ribosyl)imidazole-4-carboxamide = 5-formamido-1-(5-phospho-D-ribosyl)imidazole-4-carboxamide + (6S)-5,6,7,8-tetrahydrofolate [RHEA:22192]
  IMP + H2O = 5-formamido-1-(5-phospho-D-ribosyl)imidazole-4-carboxamide [RHEA:18445]
  Evidence for the pathway: by sequence model
